Causal activity model. Organism: Mus musculus.

1. protein-disulfide reductase activity, enabled by Pdia6 [PMID 24508390]
   part of: negative regulation of IRE1-mediated unfolded protein response [PMID 24508390]
   directly negatively regulates (-) step 2 (Ern1 RNA endonuclease activity) [PMID 24508390]

2. RNA endonuclease activity, enabled by Ern1 [PMID 25164867]
   input: Xbp1 [PMID 25164867]
   part of: IRE1-mediated unfolded protein response [PMID 24508390]

3. protein folding chaperone, enabled by Hspa5 [PMID 23123197]
   part of: IRE1-mediated unfolded protein response [PMID 24508390]

Gene products: Ern1, Hspa5, Pdia6, Xbp1

Model: IRE1-mediated unfolded protein response (Mouse)